Proteolytic processing of the MSP1/6/7 complex

Organism: Plasmodium falciparum 3D7
Source: Malaria Parasite Metabolic Pathways (MPMP)

Category: Cell-Cell Interactions > Invasion

Proteins in the map:
- MSP1: PF3D7_0930300 (merozoite surface protein 1)
- MSP6: PF3D7_1035500 (merozoite surface protein 6)
- MSP7: PF3D7_1335100 (merozoite surface protein 7)
- PfSUB2 (EC 3.4.21.62): PF3D7_1136900 (subtilisin-like protease 2)
